MNXR99361: Beta oxidation of long chain fatty acid

Reaction: 3 NADH (MNXM10) + 3 acetyl-CoA (MNXM1104266) + (9Z)-octadecenoyl-CoA (MNXM1364155) + 3 H(+) (MNXM1) + 3 H2O2 (MNXM732620) = (15Z)-tetracosenoyl-CoA (MNXM1103643) + 3 CoA (MNXM727276) + 3 O2 (MNXM735438) + 3 NAD(+) (MNXM8) + 3 H2O (WATER)
Mass and charge balanced.

The same reaction in each source database:
- BiGG FAOXC241181x (Beta oxidation of long chain fatty acid): 3 Acetyl-CoA + 3 Hydrogen peroxide + 3 H+ + 3 Nicotinamide adenine dinucleotide - reduced + Octadecenoyl-CoA (n-C18:1CoA) = 3 Coenzyme A + 3 H2O H2O + 3 Nicotinamide adenine dinucleotide + 3 O2 O2 + Nervonyl coenzyme A
- VMH FAOXC241181x: 3 Nicotinamide adenine dinucleotide + 3 Coenzyme A + 3 O2 + 3 Water + nervonyl coenzyme A => 3 h + 3 Nicotinamide adenine dinucleotide - reduced + 3 Acetyl-CoA + 3 Hydrogen peroxide + Octadecenoyl-CoA (n-C18:1CoA)
